Propionyl-CoA carboxylase pcca-1 and pccb-1 gene deletions in Caenorhabditis elegans globally impair mitochondrial energy metabolism
PMC5832583

Automatic matches of the figure's words to Homo sapiens gene names (unchecked): CS, ACO2, MDH2, IDH2, FH
